Organism: Paraburkholderia phytofirmans (strain DSM 17436 / LMG 22146 / PsJN) (Burkholderia phytofirmans)

Sub-pathway: isopentenyl diphosphate from 1-deoxy-D-xylulose 5-phosphate
Step 1 of 6: 1-deoxy-D-xylulose 5-phosphate reductoisomerase, gene dxr (Bphyt_2449), UniProt B2T5I8, EC 1.1.1.267
  1-deoxy-D-xylulose 5-phosphate + NADPH + H(+) => 2-C-methyl-D-erythritol 4-phosphate + NADP(+) [RHEA:13717]
  Cofactors: Mg(2+), Mn(2+)
  Function: Catalyzes the NADPH-dependent rearrangement and reduction of 1-deoxy-D-xylulose-5-phosphate (DXP) to 2-C-methyl-D-erythritol 4-phosphate (MEP).
  Evidence for the pathway: by sequence model
Step 2 of 6: 2-C-methyl-D-erythritol 4-phosphate cytidylyltransferase, gene ispD (Bphyt_1875), UniProt B2T3X2, EC 2.7.7.60
  2-C-methyl-D-erythritol 4-phosphate + CTP + H(+) = 4-CDP-2-C-methyl-D-erythritol + diphosphate [RHEA:13429]
  Evidence for the pathway: by sequence model
Step 3 of 6: 4-diphosphocytidyl-2-C-methyl-D-erythritol kinase, gene ispE (Bphyt_0586), UniProt B2SXG6, EC 2.7.1.148
  4-CDP-2-C-methyl-D-erythritol + ATP = 4-CDP-2-C-methyl-D-erythritol 2-phosphate + ADP + H(+) [RHEA:18437]
  Evidence for the pathway: by sequence model
Step 4 of 6: 2-C-methyl-D-erythritol 2,4-cyclodiphosphate synthase, gene ispF (Bphyt_1876), UniProt B2T3X3, EC 4.6.1.12
  4-CDP-2-C-methyl-D-erythritol 2-phosphate = 2-C-methyl-D-erythritol 2,4-cyclic diphosphate + CMP [RHEA:23864]
  Cofactors: a divalent metal cation
  Evidence for the pathway: by sequence model

Pathway: isopentenyl diphosphate biosynthesis via DXP pathway (isoprenoid biosynthesis) in Paraburkholderia phytofirmans (strain DSM 17436 / LMG 22146 / PsJN) (Burkholderia phytofirmans).
